# fucoidan degradation locus of Rhodopirellula sp. SWK7 (PUL0775)

Experimentally studied polysaccharide utilization locus (dbCAN-PUL).
Substrate: fucoidan
Direction: degradation
Organism: Rhodopirellula sp. SWK7
Genome: CAWLDL010000001.1, 8412786-8431923
Loci: 
Evidence: RNA-seq, differential gene expression, HPAEC-PAD, SDS-PAGE, para-hydroxybenzoic acid (PAHBAH) assay, reducing-sugar assay, Carbohydrate Polyacrylamide Gel Electrophoresis (C-PAGE), enzyme activity assay 
PMID: 39738071
CAZyme families: CE14,GH128,GH141,GH29
Paper: Mechanisms of recalcitrant fucoidan breakdown in marine Planctomycetota. 39738071, Nat Commun. 2024 Dec 30;15(1):10906. doi: 10.1038/s41467-024-55268-w.

Marine brown algae produce the highly recalcitrant polysaccharide fucoidan, contributing to long-term oceanic carbon storage and climate regulation. Fucoidan is degraded by specialized heterotrophic bacteria, which promote ecosystem function and global carbon turnover using largely uncharacterized mechanisms. Here, we isolate and study two Planctomycetota strains from the microbiome associated with the alga Fucus spiralis, which grow efficiently on chemically diverse fucoidans. One of the strains appears to internalize the polymer, while the other strain degrades it extracellularly. Multi-omic approaches show that fucoidan breakdown is mediated by the expression of divergent polysaccharide utilization loci, and endo-fucanases of family GH168 are strongly upregulated during fucoidan digestion. Enzymatic assays and structural biology studies reveal how GH168 endo-fucanases degrade various fucoidan cores from brown algae, assisted by auxiliary hydrolytic enzymes. Overall, our results provide insights into fucoidan processing mechanisms in macroalgal-associated bacteria.

Genes in order:

CAWLDL010000001_1, 1-864 (+): transporter, TC 1.A.30.2.9
CAWLDL010000001_2, 864-1274 (+)
CAWLDL010000001_3, 1302-3722 (+)
CAWLDL010000001_4, 3759-4628 (-): transcription factor, HTH_AraC,HTH_AraC,DBD-SUPERFAMILY + 0036286,DBD-SUPERFAMILY + 0035607
CAWLDL010000001_5, 4972-5781 (+): CAZyme, CE14
CAWLDL010000001_6, 5793-6614 (+)
CAWLDL010000001_7, 6638-7735 (+)
CAWLDL010000001_8, 7920-9032 (-): CAZyme, GH29
CAWLDL010000001_9, 9234-10799 (-)
CAWLDL010000001_10, 10915-12468 (-)
CAWLDL010000001_11, 12411-14207 (-): CAZyme, GH29
CAWLDL010000001_12, 14265-14549 (-)
CAWLDL010000001_13, 14546-15424 (-): CAZyme, GH128
CAWLDL010000001_14, 16196-19138 (-): CAZyme, GH141